Pathway figure: Retinoids for Treatment of Retinal Diseases
Paper: Retinoids for Treatment of Retinal Diseases. Krzysztof Palczewski. Trends Pharmacol Sci. ;31(6):284-295. PMC2882531, F1
Candidate Homo sapiens genes, from OCR of the figure and alias matching: ABCA4, RDH12, RDH8, RPE, LRAT, RDH5, RPE65

Caption: In vertebrates vision is triggered by light-dependent activation of rhodopsin or other visual pigments. In rod cells, this chromophore couples to a protein opsin, forming rhodopsin. Absorption of a photon of light by rhodopsin causes photoisomerization of 11-cis-retinal to all-trans-retinal. In turn, photoactivated rhodopsin generates activation of hundreds of heterotrimeric G proteins, called transducin or Gt, in photoreceptors. This G protein-coupled receptor cascade is a classic cyclic nucleotide pathway that results in lowering cGMP levels (not depicted on the figure), and consequently hyperpolarization of the plasma membranes and ultimately reduction of glutamate secretion to the secondary neurons. The visual cycle regenerates 11-cis-retinal from released all-trans-retinal from the chromophore binding pocket of opsin. All-trans-retinal is reduced to all-trans-retinol in a reversible reaction catalyzed by RDH12 and RDH8, which are NADPH-dependent all-trans-retinol dehydrogenases. All-trans-retinol diffuses into the RPE where it is esterified in a reaction catalyzed by lecithin:retinol acyl transferase to long-chain fatty acids. As a consequence of the propensity of retinyl esters to aggregate, these esters are stored in lipid droplet-like structures called retinosomes. The all-trans-retinyl esters appear to be the substrate for RPE65 that converts it to 11-cis-retinol, which then is further oxidized back to 11-cis-retinal by retinol dehydrogenases, RDH5, RDH11, and other NAD-dependent retinol dehydrogenases. 11-cis-retinal formed in the RPE diffuses back into the ROS and COS, where it completes the cycle by recombining with opsins to form rhodopsin and cone pigments. Mutations in genes encoding proteins of phototransduction and the retinoid cycle are associated with various retinal diseases, some of which are indicated by the green boxes. Pharmacological intervention has been successful in animal models in a few instances, as indicated by the compounds in the blue boxes. IPM, interphotoreceptor matrix; IRBP, interphotoreceptor retinoid-binding protein; CSNB, congenital stationary nightblindness, ROS, rod outer segments; RPE, retinal pigment epithelium; Ral, retinal, RDH, retinol dehydrogenase; Rol, retinol; LCA, Leber congenital amaurosis; RP, retinitis pigmentosa, ABCR, ATP-binding transporter 4 .
